prkdc (ZFIN:ZDB-GENE-030131-9008)
GO-CAM causal activity model. Organism: Danio rerio.

Annotated activities:
- prkdc acts causally upstream of or within B cell differentiation [mutant phenotype: PMID 27566103]
- prkdc acts causally upstream of or within immunoglobulin V(D)J recombination [mutant phenotype: PMID 27810924]
- prkdc acts causally upstream of or within T cell differentiation [mutant phenotype: PMID 27810924]
- prkdc acts causally upstream of or within T cell receptor V(D)J recombination [mutant phenotype: PMID 27810924]
- prkdc acts causally upstream of or within immunoglobulin heavy chain V-D-J recombination [mutant phenotype: PMID 27566103]
Other statements:
- T cell receptor V(D)J recombination